Organism: Zea mays (Maize)

Member: Beta-fructofuranosidase 1, gene IVR1, UniProt P49175, EC 3.2.1.26
  Hydrolysis of terminal non-reducing beta-D-fructofuranoside residues in beta-D-fructofuranosides.
  Location: Membrane; Single-pass type II membrane protein. Vacuole lumen
  Evidence for the pathway: curator inference

Pathway: sucrose metabolism (glycan biosynthesis) in Zea mays (Maize).
